Regulator: L-arginine
Type: chemical
Organism: Homo sapiens
Identifier: CHEBI:16467

Targets:
- L-arginine (chemical) up-regulates ARG1 (indirect). PMID 25386178
- L-arginine (chemical) up-regulates NOS2 (indirect). PMID 25386178
- L-arginine (chemical) up-regulates the activity of mTORC1 (complex) (indirect). PMID 27126896
- L-arginine (chemical) up-regulates the activity of SLC38A9 by chemical activation. PMID 29053970